# SF1
Type: protein
Organism: Homo sapiens
Identifier: Q15637
Protein name: Splicing factor 1

Targets:
SF1 down-regulates EWSR1 by binding. PMID 9660765
SF1 down-regulates FUS by binding. PMID 9660765
SF1 increases the expression of LHB by transcriptional regulation (indirect). PMID 19106114